Compound: Firocoxib
KEGG compound C18363

Properties
  Formula: C17H20O5S
  Exact mass: 336.1031
  Mol weight: 336.40

Comment
  Same as: D03712

Cross-references
  CAS: 189954-96-9
  PubChem: 124489037
  ChEBI: 76136
